lithocholoyl-CoA (cpd22718) in ModelSEED biochemistry

formula C45H70N7O18P3S, charge -4, mass 1125.0; SMILES C[C@H](CCC(=O)SCCNC(=O)CCNC(=O)[C@H](O)C(C)(C)COP(=O)([O-])OP(=O)([O-])OC[C@H]1O[C@@H](n2cnc3c(N)ncnc32)[C@H](O)[C@@H]1OP(=O)([O-])[O-])C1CC[C@H]2[C@@H]3CC[C@@H]4C[C@H](O)CC[C@]4(C)[C@H]3CC[C@]12C; InChIKey MHVCMYOMCROIEL-JFRVUCCLSA-J

MetaCyc CPD-10557

Consumed in:
- Cholate + lithocholoyl-CoA <=> Choloyl-CoA + Lithocholate (rxn43864)
- NAD + lithocholoyl-CoA <=> NADH + H+ + 3-oxocholan-24-oyl-CoA (rxn45197)